idf-1 (WB:WBGene00002049)
GO-CAM causal activity model. Organism: Caenorhabditis elegans.

Annotated activities:
- WBGene00002049 acts causally upstream of or within body morphogenesis [mutant phenotype: PMID 17229888]
- WBGene00002049 acts causally upstream of or within syncytium formation by cell-cell fusion [mutant phenotype: PMID 17229888]